A drug

## Properties
* Formula: C5H5N5
* Exact mass: 135.0545
* Mol weight: 135.13

## Efficacy
* Cell activator

Name of this drug: Adenine (JAN/USP)
KEGG drug D00034
Also called: Leucon (TN)

## Classification
* Therapeutic category of drugs in Japan > 4  Agents affecting cellular function > 41  Cellular function activating agents > 419  Miscellaneous > 4191  Adenines

## Comment
* Same as: C00147
* Therapeutic category: 4191
* Product: D00034<JP>
* Product (mixture): D02954<US> D08741<JP>

## Cross-references
* CAS: 73-24-5
* PubChem: 7847102
* PDB-CCD: ADE[PDBj]
* LigandBox: D00034
* NIKKAJI: J5.257D
